microRNA: hsa-miR-214-3p
Species: Homo sapiens
Database: miRTarBase
Content: experimentally tested microRNA to target interactions; genes are those of the organism named

Repressed targets with strong evidence (53):
- MAPK1 (mitogen-activated protein kinase 1): Microarray, qRT-PCR, Western blot; PMID 22929890
- BIRC5 (baculoviral IAP repeat containing 5): Immunoblot, Luciferase reporter assay, qRT-PCR (site tggacttggcaggtgcctgttga, gtgcccgctgc); PMID 26234674
- TP53 (tumor protein p53): Luciferase reporter assay (site GGAGTTGTCAAGTCTCTGCTGG, GGAGTTGTCAAGTCTCTAACAG); Reporter assay; PMID 22927443, 21217645
- PAPPA (pappalysin 1): Immunohistochemistry, Immunoprecipitaion, Luciferase reporter assay, qRT-PCR, Western blot; PMID 23929716
- ABCB1 (ATP binding cassette subfamily B member 1): Luciferase reporter assay, qRT-PCR, Western blotting; PMID 32095078
- PLXNB1 (plexin B1): GFP reporter assay, Immunohistochemistry, qRT-PCR, Western blot (site CCAGGAGCCACGGCCTGCTGT, CCAGGAGCCACGGGCAGCAGT); PMID 21216304
- SUFU (SUFU negative regulator of hedgehog signaling): Immunofluorescence, Luciferase reporter assay, qRT-PCR, Western blot; PMID 26462018
- MAP2K3 (mitogen-activated protein kinase kinase 3): GFP reporter assay, Microarray, qRT-PCR, Western blot, Reporter assay;qRT-PCR;Microarray;Other (site CCCCACCAGTGCCTCTCCCTGCTGC, CCCCACCAGTGCCTCTCCGTCCAGC); PMID 19859982
- POU4F2 (POU class 4 homeobox 2): Flow, GFP reporter assay, Northern blot, qRT-PCR, Western blot; PMID 20609388
- SRGAP1 (SLIT-ROBO Rho GTPase activating protein 1): In situ hybridization, Luciferase reporter assay, qRT-PCR, western blot; PMID 21276775
- ALPK2 (alpha kinase 2): Immunohistochemistry, Immunoprecipitaion, Luciferase reporter assay, qRT-PCR, Western blot; PMID 23929716
- ATF4 (activating transcription factor 4): Luciferase reporter assay (site cuugugaugcuguguuugcugu, cuugugauggacacuuacgaca); PMID 23223004
- SEMA4D (semaphorin 4D): Luciferase reporter assay, qRT-PCR, Western blot; PMID 26718213
- ASF1B (anti-silencing function 1B histone chaperone): Luciferase reporter assay (site ACAGCAGG); PMID 23100276
- ACLY (ATP citrate lyase): Luciferase reporter assay, Western blotting, qRT-PCR, Flow cytometry (site GACUUUGCUCUGCUACCUGCUGU); PMID 37747441
- PSMD10 (proteasome 26S subunit, non-ATPase 10): Luciferase reporter assay (site CAGCAGG); PMID 23100276
- QKI (QKI, KH domain containing RNA binding): Luciferase reporter assay (site uuauuuaaguaguccugcugc); Luciferase reporter assay (site CUUGGUGCUGUGUGCCUGCUGUU, AUUAUUUAAGUAGUGGACGACCA); PMID 22227154, 27129236
- CADM1 (cell adhesion molecule 1): Luciferase reporter assay (site CCAUUUUGGAAUUUGCCUGCUGG); PMID 23301758
- HDGF (heparin binding growth factor): Luciferase reporter assay, Microarray, Western blot (site GCCCCCACCCTGTTCCTGCTGCTGTCTGGGTC, GCCCCCACCCTGTTCATTCGGCTGTCTGGGTG); PMID 22613005
- CTNNB1 (catenin beta 1): Luciferase reporter assay; Flow, Luciferase reporter assay, qRT-PCR, Western blot; Luciferase reporter assay, qRT-PCR, Western blot (site CCAAAGUUGUUGUAACCUGCUGU); PMID 23068095, 22962603, 26807179
- CPD (carboxypeptidase D): Luciferase reporter assay, qRT-PCR, Western blot; PMID 27494742
- MEF2C (myocyte enhancer factor 2C): Luciferase reporter assay, qRT-PCR, Western blot (site UUUUCAAAAGUUUCUCCUGCUGG, UUUUCAAAAGUUUCUCCACGAGG); PMID 27796324
- LZTS1 (leucine zipper tumor suppressor 1): Luciferase reporter assay, qRT-PCR, Western blot (site UGCCUGCGCCUGCUGCCUGCUGA, UGCCUGCGCCUGCUGGGAGCUGA); PMID 24802407
- TWIST1 (twist family bHLH transcription factor 1): Luciferase reporter assay, qRT-PCR, Western blot; PMID 22540680
- MAPK8 (mitogen-activated protein kinase 8): GFP reporter assay, Microarray, qRT-PCR, Western blot, Reporter assay;qRT-PCR;Microarray;Other (site GCTGGGCCTCTGGGCTGCTGT, GCTGGGCCTCTGGGGTCCAGT); PMID 19859982
- LTF (lactotransferrin): Luciferase reporter assay; PMID 23479198
- IKBKB (inhibitor of nuclear factor kappa B kinase subunit beta): Immunofluorescence, Luciferase reporter assay, qRT-PCR, Western blotting (site UCUCAUGGUGGUUCCUGCUGC); PMID 33714889
- POR (cytochrome p450 oxidoreductase): Luciferase reporter assay (site UCCAUGCCUCUGGAGGCCUCUGGCC, UCCAUCCGUGUCGAGCCGUGUCGCC); PMID 23905773
- EZH2 (enhancer of zeste 2 polycomb repressive complex 2 subunit): Luciferase reporter assay, Northern blot (site UUGCCUUCUCACCAGCUGC, UUGCCUUCUCAACAAAUGCA); Luciferase reporter assay, qRT-PCR, Western blot (site ACUUUUUAUUGCCUUCUCACCAGCUGCAAAGUG); Luciferase reporter assay, qRT-PCR, Western blot (site acuuuuuauugccuucucaccagcugcaaagug); Flow, Luciferase reporter assay, qRT-PCR, Western blot; Luciferase reporter assay, Western blot, qRT-PCR (site CACCAGC); PMID 19818710, 21828058, 23727574, 22962603, 25085702
- JAG1 (jagged canonical Notch ligand 1): Luciferase reporter assay, qRT-PCR, Western blot (site TTGCCATGTGCTTCTGCCACCCTGCTGA); PMID 22336710
- SNHG3 (small nucleolar RNA host gene 3): Luciferase reporter assay, Western blotting, Immunoprecipitaion (IP), Immunohistochemistry (IHC), qRT-PCR; PMID 32048306
- CTSB (cathepsin B): Luciferase reporter assay, Western blotting, qRT-PCR, Flow cytometry (site GUGCCGUAGGGAGUACCUGCUGC); PMID 36384265
- GSR (glutathione-disulfide reductase): Luciferase reporter assay (site UGACUUACUGUUUGUGUUUUAUGUAUUT, UGACUUAGUCUAUCACUUUAUCUAUUT); PMID 23905773
- NRAS (NRAS proto-oncogene, GTPase): Luciferase reporter assay, Western blot, qRT-PCR; PMID 24811402
- PAK6 (p21 (RAC1) activated kinase 6): Luciferase reporter assay, Western blotting, qRT-PCR (site UGGUCUCCACAGAUACCUGCUGU); PMID 35306484
- PTEN (phosphatase and tensin homolog): Western blot, qRT-PCR, Luciferase reporter assay, Reporter assay;Other (site UUAUUUUACUAGUUUUCAAUCAUAAUACCUGCUGU, UUCAAUCAUAAUACCUGacaU); Luciferase reporter assay, Microarray, qRT-PCR, Western blot; Luciferase reporter assay, qRT-PCR, Western blot (site UUUUCAAUCAUAAUACCUGCUGU); Luciferase reporter assay (site UUCAAUCAUAAUACCUGCUGU); Flow, Immunocytochemistry, qRT-PCR, Western blot; Luciferase reporter assay, qRT-PCR, Western blot; qRT-PCR, Luciferase reporter assay, Western blot; qRT-PCR, Western blot; Western blot, qRT-PCR, Luciferase reporter assay, Microarray, Other, Reporter assay;Other, Flow, Immunocytochemistry; PMID 18199536, 20548023, 21228352, 22502680, 21688200, 23834902, 25361012, 27339596, 19574400, 32051833
- XBP1 (X-box binding protein 1): ELISA, Flow, Luciferase reporter assay, qRT-PCR, Western blot (site GCTTCTGTAAGCAACGGGAACACCTGCTGAG, GCTTCTGTAAGCAACGGGAACACCTGATAAG); PMID 22359598
- CCL5 (C-C motif chemokine ligand 5): ELISA, Immunohistochemistry, Luciferase reporter assay, qRT-PCR (site uuugccuguuucugcuugcucuuguccu); PMID 23171795
- SRGAP2 (SLIT-ROBO Rho GTPase activating protein 2): Reporter assay; PMID 21276775
- BCL2 (BCL2 apoptosis regulator): Luciferase reporter assay, Western blotting, Microarray, qRT-PCR; PMID 33280526
- CD274 (CD274 molecule): Luciferase reporter assay, qRT-PCR; PMID 24577056
- GALNT7 (polypeptide N-acetylgalactosaminyltransferase 7): Luciferase reporter assay, Western blot (site gaaaaccgccugaaaccugcu, gaaaaccgccugaaagcaggucc); PMID 22399294
- VEGFA (vascular endothelial growth factor A): Luciferase reporter assay, Western blotting, Microarray, qRT-PCR; PMID 33280526
- CDK6 (cyclin dependent kinase 6): Immunohistochemistry, Immunoprecipitaion, Luciferase reporter assay, qRT-PCR, Western blot; PMID 23929716
- UBE2I (ubiquitin conjugating enzyme E2 I): Luciferase reporter assay, qRT-PCR, Western blot (site GAUGUCAGUAUUUCAACUGCUGUA); PMID 23187003
- BCL2L11 (BCL2 like 11): Luciferase reporter assay, qRT-PCR, Western blot (site GGUGGUUCUGCCAUCCCUGCUGA); PMID 24465927
- BAX (BCL2 associated X, apoptosis regulator): Luciferase reporter assay (site cccgauucaucuacccugcuga, CCCGAUUCAUCUACCCGAUUGA); PMID 23408966
- ARL2 (ARF like GTPase 2): Luciferase reporter assay, qRT-PCR, Western blot (site GCUG); PMID 25621032
- PIM1 (Pim-1 proto-oncogene, serine/threonine kinase): Western blot; PMID 26820394
- RAB15 (RAB15, member RAS oncogene family): Luciferase reporter assay, Western blot; PMID 24386085
- FGFR1 (fibroblast growth factor receptor 1): In situ hybridization, Luciferase reporter assay, Microarray, qRT-PCR, Western blot (site AAUUUACUUCUGCCACCUGCUGG, AAUUUACUUCUGCCTGGACGUGG); Luciferase reporter assay, qRT-PCR; In situ hybridization, Luciferase reporter assay, Microarray, qRT-PCR, Western blot; PMID 24616020, 23962428, 31492847
- ING4 (inhibitor of growth family member 4): Luciferase reporter assay, qRT-PCR (site AGCUAUACAUGUUGGCCUGCUGU); PMID 21106054
- BCL2L2 (BCL2 like 2): Luciferase reporter assay, qRT-PCR, Western blot (site GCATTAAGGGGTTTACTGCTGA, GCATTAAGGGGTTTGCACGAGA); PMID 23337879

Tested and not found to be a functional target (1):
- MAPK14 (mitogen-activated protein kinase 14): Microarray, qRT-PCR; PMID 22929890

Weak evidence from HITS-CLIP, PMID 19536157 (11):
ZBTB8B, DKK3, PIGQ, TMED9, HOMER2, INSIG1, SLC39A11, NCAN, MED23, TFAP2C, LDLRAD4

Weak evidence from HITS-CLIP, PMID 23313552 (5):
- ASH1L (ASH1 like histone lysine methyltransferase)
- TMEM248 (transmembrane protein 248)
- NAP1L4 (nucleosome assembly protein 1 like 4)
- FLOT2 (flotillin 2)
- GDPD5 (glycerophosphodiester phosphodiesterase domain containing 5)

Weak evidence from HITS-CLIP, PMID 23824327 (9):
- ABCC12 (ATP binding cassette subfamily C member 12)
- ADRA2B (adrenoceptor alpha 2B)
- FOXI2 (forkhead box I2)
- JAG2 (jagged canonical Notch ligand 2)
- KLHL27 (kelch like family member 27)
- PPARGC1B (PPARG coactivator 1 beta)
- RASSF4 (Ras association domain family member 4)
- SUGT1 (SGT1 assembly cochaperone of MIS12 kinetochore complex)
- ZBTB10 (zinc finger and BTB domain containing 10)

Weak evidence from HITS-CLIP, PMID 28735896 (1):
ARHGAP19-SLIT1

Weak evidence from Microarray, qRT-PCR, PMID 19435428 (1):
- DAPK1 (death associated protein kinase 1)

Weak evidence from Microarray, qRT-PCR, PMID 22815788 (8):
- ARHGAP10 (Rho GTPase activating protein 10)
- RAB5B (RAB5B, member RAS oncogene family)
- TWF1 (twinfilin actin binding protein 1)
- ABLIM3 (actin binding LIM protein family member 3)
- TRPS1 (transcriptional repressor GATA binding 1)
- KIF1B (kinesin family member 1B)
- CAPN5 (calpain 5)
- DOCK9 (dedicator of cytokinesis 9)

Weak evidence from Microarray;Other, PMID 19859982 (8):
- AHSA1 (activator of HSP90 ATPase activity 1)
- AP3B1 (adaptor related protein complex 3 subunit beta 1)
- CPNE7 (copine 7)
- FLOT1 (flotillin 1)
- HSPD1 (heat shock protein family D (Hsp60) member 1)
- MAP2K5 (mitogen-activated protein kinase kinase 5)
- RASA1 (RAS p21 protein activator 1)
- YWHAQ (tyrosine 3-monooxygenase/tryptophan 5-monooxygenase activation protein theta)

Weak evidence from PAR-CLIP, PMID 20371350 (8):
- AHNAK2 (AHNAK nucleoprotein 2)
- ERGIC2 (ERGIC and golgi 2)
- POLQ (DNA polymerase theta)
- RPL7L1 (ribosomal protein L7 like 1)
- SCAMP4 (secretory carrier membrane protein 4)
- SMDT1 (single-pass membrane protein with aspartate rich tail 1)
- TRIM29 (tripartite motif containing 29)
- VAV2 (vav guanine nucleotide exchange factor 2)

Weak evidence from PAR-CLIP, PMID 21572407 (8):
- CRKL (CRK like proto-oncogene, adaptor protein)
- ENTPD1 (ectonucleoside triphosphate diphosphohydrolase 1)
- HIGD1A (HIG1 hypoxia inducible domain family member 1A)
- LIN7C (lin-7 cell polarity scaffold C)
- NPTN (neuroplastin)
- PHLPP2 (PH domain and leucine rich repeat protein phosphatase 2)
- RLIM (ring finger protein, LIM domain interacting)
- WDR81 (WD repeat domain 81)

Weak evidence from PAR-CLIP, PMID 22012620 (3):
- BANP (BTG3 associated nuclear protein)
- MPDU1 (mannose-P-dolichol utilization defect 1)
- CNNM2 (cyclin and CBS domain divalent metal cation transport mediator 2)

Weak evidence from PAR-CLIP, PMID 22100165 (5):
- CPEB4 (cytoplasmic polyadenylation element binding protein 4)
- CPSF2 (cleavage and polyadenylation specific factor 2)
- CYRIB (CYFIP related Rac1 interactor B)
- PCBD2 (pterin-4 alpha-carbinolamine dehydratase 2)
- TNFSF15 (TNF superfamily member 15)

Weak evidence from PAR-CLIP, PMID 22291592 (1):
- CD180 (CD180 molecule)

Weak evidence from PAR-CLIP, PMID 23446348 (8):
BCL2L13, BTBD19, CNIH1, KLHL15, LUZP1, NUFIP2, PAFAH1B2, ZNF417

Weak evidence from PAR-CLIP, PMID 23592263 (52):
ABCC6, AGO2, AMER1, AOPEP, ARL8B, ARMH3, BACC1, BCAM, BCL2L2-PABPN1, C9orf78, CALU, CASKIN1, CDC42SE1, CS, ERC1, FGFR4, FSCN1, GABARAP, GNAL, HEYL, KCTD15, KLF16, KMT5A, LAMA4, LDB1,
LRTM2, MTHFD2, NFIC, PABPN1, PARS2, PCGF3, PEDS1, PEDS1-UBE2V1, PNPLA6, PPM1L, RUBCN, SFMBT2, SH3BP4, SHOC2, SIK1, SOCS5, STX6, TAF1D, TBPL1, TFAP2A, TNFSF9, TPM3, TRAF1, TSEN54, UBE2V1,
ZBTB33, ZNF641

Weak evidence from PAR-CLIP, PMID 23708386 (1):
ZNRF1

Weak evidence from PAR-CLIP, PMID 24398324 (1):
NCOA3

Weak evidence from PAR-CLIP, PMID 26701625 (25):
ELFN2, RUSF1, WASF2, SPEN, WSB2, GMEB2, PPP6R3, VASP, SRD5A3, CLEC2D, FZR1, PDXK, TRAF7, AP2B1, STK10, KMT2B, PGAM4, RAB1B, SLIT3, SLC7A5, PRR14L, SCN4B, AP3M1, KCNK5, HSP90AB1

Weak evidence from PAR-CLIP, PMID 27292025 (5):
- MIEF2 (mitochondrial elongation factor 2)
- MINK1 (misshapen like kinase 1)
- NDUFAF3 (NADH:ubiquinone oxidoreductase complex assembly factor 3)
- PHETA1 (PH domain containing endocytic trafficking adaptor 1)
- RETSAT (retinol saturase)
